Acox1, acyl-CoA oxidase 1, palmitoyl (Rattus norvegicus)
========================================================

Lipid-related gene in the LIPID MAPS Proteome Database (LMP012643). Gene ID 50681. UniProt P07872.

Synonyms: RATACOA1;
Map Location: 10q32.3
EC Number: 1.3.3.6
Summary: catalyzes the oxidation of fatty acyl CoA to trans-2-enoyl-CoA and peroxide [RGD, Feb 2006]
Catalytic Activity: Acyl-CoA + O(2) = trans-2,3-dehydroacyl-CoA + H(2)O(2).
Cofactor: Name=FAD; Xref=ChEBI:CHEBI:57692;
Function: Catalyzes the desaturation of acyl-CoAs to 2-trans- enoyl-CoAs. Isoform 1 shows highest activity against medium-chain fatty acyl-CoAs and activity decreases with increasing chain length. Isoform 2 is active against a much broader range of substrates and shows activity towards very long-chain acyl-CoAs. Isoform 1 shows optimum activity with a chain length of 10 carbons while isoform 2 exhibits optimum activity with 14 carbons
Pathway: Lipid metabolism; peroxisomal fatty acid beta-oxidation.
Similarity: Belongs to the acyl-CoA oxidase family
Subcellular Location: Peroxisome.
Subunit: Homodimer. The enzyme contains three components A, B and C, the latter two being produced from the first by a proteolytic cleavage. {ECO:0000269 PubMed:11872165, ECO:0000269 PubMed:16672280}.
KEGG pathways: alpha-Linolenic acid metabolism; beta-Oxidation; Biosynthesis of unsaturated fatty acids; cAMP signaling pathway; Fatty acid degradation; Fatty acid metabolism; Metabolic pathways; Peroxisome; PPAR signaling pathway
Reactome pathways: alpha-linolenic acid (ALA) metabolism; alpha-linolenic (omega3) and linoleic (omega6) acid metabolism; Beta-oxidation of very long chain fatty acids; Fatty acid, triacylglycerol, and ketone body metabolism; Metabolism; Metabolism of lipids and lipoproteins; Peroxisomal lipid metabolism; PPARA activates gene expression; Regulation of lipid metabolism by Peroxisome proliferator-activated receptor alpha (PPARalpha)
GO function: acyl-CoA dehydrogenase activity (IEA); acyl-CoA oxidase activity (ISS); FAD binding (IEA); fatty acid binding (IDA); palmitoyl-CoA oxidase activity (IDA)
GO process: fatty acid beta-oxidation using acyl-CoA oxidase (IDA); fatty acid oxidation (ISS); generation of precursor metabolites and energy (ISS); lipid homeostasis (IEA); lipid metabolic process (ISS); peroxisome fission (IEA); positive regulation of cholesterol homeostasis (IEA); prostaglandin metabolic process (ISS); spermatogenesis (IEA); very long-chain fatty acid metabolic process (IEA)
GO component: mitochondrion (IEA); peroxisomal membrane (IEA); peroxisome (ISS)
Domains: Acyl-CoA dehydrogenase/oxidase C-terminal; Acyl-CoA dehydrogenase/oxidase, N-terminal; Acyl-CoA dehydrogenase/oxidase, N-terminal and middle domain; Acyl-CoA oxidase; Acyl-CoA oxidase, C-terminal; Acyl-CoA oxidase/dehydrogenase, central domain; Acyl-coenzyme A oxidase, N-terminal